# Sugar transport
Organism: Homo sapiens
Source: UniProt keyword, keyword

Members (39):
1. AKT1, AKT2, MFSD4B, PEA15, RFT1, SLC2A1, SLC2A10, SLC2A11, SLC2A12, SLC2A14, SLC2A2, SLC2A3, SLC2A4, SLC2A5, SLC2A6, SLC2A7, SLC2A8, SLC35A1, SLC35A2, SLC35A3, SLC35A4, SLC35A5, SLC35B4, SLC35C1, SLC35D1, SLC35D2, SLC35D3, SLC37A1, SLC37A2, SLC37A3, SLC37A4, SLC45A1, SLC50A1, SLC5A1, SLC5A10, SLC5A11, SLC5A2, SLC5A9, TMEM241